Glycan: (Gal)5 (GlcNAc)3 (LFuc)1
KEGG glycan G04925

Properties
* Mass: 1584.5
* Composition: (Gal)5 (GlcNAc)3 (LFuc)1

Cross-references
* CCSD
* GlyTouCan: G69692JU
* JCGGDB: JCGG-STR011298
